Yilmaz2016 - Genome scale metabolic model - Caenorhabditis elegans (iCEL1273) (BioModels MODEL1604210000): Biomass assembly
Organism: Caenorhabditis elegans
19 reactions and 31 genes.

- 2 GTP + 0.324 ATP + 2.324 H2O + 0.111867 L-Alanyl-tRNA(Ala) + 0.048846 L-Arginyl-tRNA(Arg) + 0.035405 L-Asparaginyl-tRNA(Asn) + 0.064946 L-Aspartyl-tRNA(Asp) + 0.008665 L-Cysteinyl-tRNA(Cys) + 0.067386 L-Glutamyl-tRNA(Glu) + 0.037694 L-Glutaminyl-tRNA(Gln) + 0.094618 Glycyl-tRNA(Gly) + 0.01782 L-Histidyl-tRNA(His) + 0.053231 L-Isoleucyl-tRNA(Ile) + 0.082051 L-Leucyl-tRNA(Leu) + 0.071622 L-Lysine-tRNA (Lys) + 0.020458 L-Methionyl-tRNA (Met) + 0.035592 L-Phenylalanyl-tRNA(Phe) + 0.043238 L-Prolyl-tRNA(Pro) + 0.045815 L-Seryl-tRNA(Ser) + 0.049868 L-Threonyl-tRNA(Thr) + 0.008944 L-Tryptophanyl-tRNA(Trp) + 0.026832 L-Tyrosyl-tRNA(Tyr) + 0.075105 L-Valyl-tRNA(Val) → Mitochondrial protein + 2 GDP + 0.324 ADP + 2.324 H+ + 2.324 Phosphate + 0.111867 tRNA(Ala) + 0.048846 tRNA(Arg) + 0.035405 tRNA(Asn) + 0.064946 tRNA(Asp) + 0.008665 tRNA(Cys) + 0.067386 tRNA (Glu) + 0.037694 tRNA(Gln) + 0.094618 tRNA(Gly) + 0.01782 tRNA(His) + 0.053231 tRNA(Ile) + 0.082051 tRNA(Leu) + 0.071622 tRNA(Lys) + 0.020458 tRNA(Met) + 0.035592 tRNA(Phe) + 0.043238 tRNA(Pro) + 0.045815 tRNA(Ser) + 0.049868 tRNA(Thr) + 0.008944 tRNA(Trp) + 0.026832 tRNA(Tyr) + 0.075105 tRNA(Val) in the mitochondria. Protein synthesis (mitochondrial), no gene assigned.
- 0.207025 Collagen [cytosol] + 0.230149 glycogen [cytosol] + 0.058654 Glycan pool [cytosol] + 0.188823 RNA (biomass) [cytosol] + 0.130046 Phospholipids [cytosol] + 0.029368 Trehalose [cytosol] + 1e-05 Minor components of biomass [cytosol] + 1.15265 Mitochondrial protein [mitochondria] + 0.117468 triacylglycerol [cytosol] + 4.02871 Non-mitochondrial protein [cytosol] → Body Biomass [cytosol]. Assembly of body biomass (with storage), no gene assigned.
- Body Biomass + 16 ATP + 16 H2O → 16 ADP + 16 H+ + 16 Phosphate in the cytosol. Drain of Biomass, no gene assigned.
- 0.243935 Collagen [cytosol] + 0.069111 Glycan pool [cytosol] + 0.222489 RNA (biomass) [cytosol] + 0.153233 Phospholipids [cytosol] + 1e-05 Minor components of biomass [cytosol] + 1.35815 Mitochondrial protein [mitochondria] + 4.747 Non-mitochondrial protein [cytosol] → Body Biomass [cytosol]. Assembly of body biomass (without storage), no gene assigned.
- 0.016249 DNA (biomass) [cytosol] + 0.228944 glycogen [cytosol] + 0.058347 Glycan pool [cytosol] + 0.187835 RNA (biomass) [cytosol] + 0.129365 Phospholipids [cytosol] + 0.029215 Trehalose [cytosol] + 1e-05 Minor components of biomass [cytosol] + 1.14661 Mitochondrial protein [mitochondria] + 0.116853 triacylglycerol [cytosol] + 4.58014 Non-mitochondrial protein [cytosol] → Body Biomass [cytosol]. Assembly of embryonic biomass, no gene assigned.
- 0.242433 Collagen [cytosol] + 0.019129 DNA (biomass) [cytosol] + 0.068686 Glycan pool [cytosol] + 0.221119 RNA (biomass) [cytosol] + 0.152289 Phospholipids [cytosol] + 1e-05 Minor components of biomass [cytosol] + 1.34979 Mitochondrial protein [mitochondria] + 4.71777 Non-mitochondrial protein [cytosol] → Body Biomass [cytosol]. Assembly of progeny biomass, no gene assigned.
- 2 GTP + 0.324 ATP + 2.324 H2O + 0.12769 L-Alanyl-tRNA(Ala) + 0.042387 L-Arginyl-tRNA(Arg) + 0.025739 L-Asparaginyl-tRNA(Asn) + 0.084822 L-Aspartyl-tRNA(Asp) + 0.000208 L-Cysteinyl-tRNA(Cys) + 0.085568 L-Glutamyl-tRNA(Glu) + 0.026184 L-Glutaminyl-tRNA(Gln) + 0.074691 Glycyl-tRNA(Gly) + 0.017927 L-Histidyl-tRNA(His) + 0.052143 L-Isoleucyl-tRNA(Ile) + 0.079867 L-Leucyl-tRNA(Leu) + 0.079083 L-Lysine-tRNA (Lys) + 0.012181 L-Methionyl-tRNA (Met) + 0.036544 L-Phenylalanyl-tRNA(Phe) + 0.045145 L-Prolyl-tRNA(Pro) + 0.051284 L-Seryl-tRNA(Ser) + 0.052305 L-Threonyl-tRNA(Thr) + 0.007259 L-Tryptophanyl-tRNA(Trp) + 0.027882 L-Tyrosyl-tRNA(Tyr) + 0.071091 L-Valyl-tRNA(Val) → Non-mitochondrial protein + 2 GDP + 0.324 ADP + 2.324 H+ + 2.324 Phosphate + 0.12769 tRNA(Ala) + 0.042387 tRNA(Arg) + 0.025739 tRNA(Asn) + 0.084822 tRNA(Asp) + 0.000208 tRNA(Cys) + 0.085568 tRNA (Glu) + 0.026184 tRNA(Gln) + 0.074691 tRNA(Gly) + 0.017927 tRNA(His) + 0.052143 tRNA(Ile) + 0.079867 tRNA(Leu) + 0.079083 tRNA(Lys) + 0.012181 tRNA(Met) + 0.036544 tRNA(Phe) + 0.045145 tRNA(Pro) + 0.051284 tRNA(Ser) + 0.052305 tRNA(Thr) + 0.007259 tRNA(Trp) + 0.027882 tRNA(Tyr) + 0.071091 tRNA(Val) in the cytosol. Protein synthesis (cytoplasmic), no gene assigned.
- 0.639534 ATP + 0.228426 CTP + 0.233503 GTP + 0.304569 UTP + 0.406032 H2O → RNA (biomass) + Diphosphate + 0.406032 ADP + 0.406032 Phosphate + 0.406032 H+ in the cytosol. RNA synthesis, encoded by ((pap-3 [F43G6.5] or pap-2 [T15H9.6] or pap-1) and gld-2 and gld-4) and (rpoa-1 and rpoa-2 and ama-1 and rpb-2 and rpc-1 and rpc-2 and rpom-1).
- 0.325 dATP + 0.175 dCTP + 0.175 dGTP + 0.325 dTTP + 0.368 ATP + 0.368 H2O → DNA (biomass) + Diphosphate + 0.368 ADP + 0.368 Phosphate + 0.368 H+ in the cytosol. DNA synthesis, encoded by pola-1 [Y47D3A.29] and pole-1 [F33H2.5] and pole-2 and pold-1 [F10C2.4] and K04C2.2 and polg-1 and (polq-1 or helq-1) and rev-3 [Y37B11A.2] and pole-4 [Y53F4B.3] and polh-1 and polk-1 and pole-3 [T26A5.8] and div-1 and pold-2 [F12F6.7] and (pri-1 or T24C4.5) and pri-2 and R04F11.3.
- 0.008687 C20:4-CoA + 0.02991 Palmitoleyl-coA + 0.033888 timnodonyl coenzyme A + 0.070249 Octadecenoyl-CoA (n-C18:1CoA) + 0.016289 eicosatetranoyl coenzyme A + 0.039136 Fatty acyl (C17:iso) coa + 0.051607 Palmitoyl-CoA (n-C16:0CoA) + 0.041849 Stearoyl-CoA (n-C18:0CoA) + 0.008964 Fatty acyl (C24:0) coa + 0.026969 dihomo-gamma-linolenyl coenzyme A + 0.170938 Vaccenyl coenzyme A + 0.354879 cis-9,10-methylenehexadecanoyl coa + 0.033335 Tetradecanoyl-CoA (n-C14:0CoA) + 0.077813 Fatty acyl (C15:iso) coa + 0.035378 linoleic coenzyme A + 0.000111 cis-11,12-methyleneoctadecanoyl coa ⇌ R total 3 Coenzyme A in the cytosol. Fatty acid conversions (Rtotal3), no gene assigned.
- R total 3 Coenzyme A ⇌ R total 4 coenzyme A in the cytosol. Fatty acid composition (TAG), no gene assigned.
- R total 3 Coenzyme A ⇌ R total 5 coenzyme A in the cytosol. Fatty acid composition (TAG), no gene assigned.
- 0.071255 dihomo-gamma-linolenyl coenzyme A + 0.099154 eicosatetranoyl coenzyme A + 0.025021 Octadecenoyl-CoA (n-C18:1CoA) + 0.170596 Vaccenyl coenzyme A + 0.011369 Palmitoleyl-coA + 0.233615 timnodonyl coenzyme A + 0.051383 Palmitoyl-CoA (n-C16:0CoA) + 0.080196 cis-9,10-methylenehexadecanoyl coa + 0.030888 Fatty acyl (C17:iso) coa + 0.052693 linoleic coenzyme A + 0.026371 C20:4-CoA + 0.023869 Fatty acyl (C15:iso) coa + 0.105017 Stearoyl-CoA (n-C18:0CoA) + 0.008707 Fatty acyl (C24:0) coa + 1e-05 cis-11,12-methyleneoctadecanoyl coa + 0.009855 Tetradecanoyl-CoA (n-C14:0CoA) ⇌ R total Coenzyme A in the cytosol. Fatty acid conversions (Rtotal), no gene assigned.
- R total Coenzyme A ⇌ R total 2 coenzyme A in the cytosol. Fatty acid composition (phospholipids), no gene assigned.
- R total Coenzyme A ⇌ R total 6 Coenzyme A in the cytosol. Fatty acid composition (Ether-lipid acyl), no gene assigned.
- octadecanoate (n-C18:0) ⇌ R total 7 in the cytosol. Fatty acid conversions (Rtotal7), no gene assigned.
- 0.015669 Phosphatidylinositol + 0.076118 1-alkenyl 2-acylglycerol 3-phosphoethanolamine plasmalogen + 0.108737 1-alkyl 2-acylglycerol 3-phosphoethanolamine + 0.313361 Phosphatidylcholine + 0.359139 Phosphatidylethanolamine + 0.005001 Phosphatidylserine + 0.009684 1-alkyl 2-acylglycerol 3-phosphocholine + 0.080953 Sphingomyelin + 0.015666 Lysophosphatidylcholine + 0.015672 Cardiolipin → Phospholipids in the cytosol. Phospholipids assembly, no gene assigned.
- 0.028141 (alpha-D-mannosyl)4-beta-D-mannosyl-diacetylchitobiosyl-L-asparagine (protein) + 0.013612 M4Gn3 + 0.03835 MM + 0.032462 M4Gn2 + 0.01185 N4-{N-Acetyl-beta-D-glucosaminyl-(1,2)-alpha-D-mannosyl-(1,3)-[N-acetyl-beta-D-glucosaminyl-(1,2)-alpha-D-mannosyl-(1,6)]-beta-D-mannosyl-(1,4)-N-acetyl-beta-D-glucosaminyl-(1,4)-[alpha-L-fucosyl-(1,6)]-N-acetyl-beta-D-glucosaminyl}asparagine + 0.843482 Chitin (monomer) + 0.01648 MMFuc + 0.015623 (N-acetyl-D-glucosaminyl-(alpha-D-mannosyl)2-beta-D-mannosyl-diacetylchitobiosyl)-L-asparagine (protein) → Glycan pool + 0.156518 L-Asparagine in the cytosol. Glycan pooling, no gene assigned.
- S-Farnesyl protein [cytosol] + Protein C-terminal S-geranylgeranyl-L-cysteine [cytosol] + Hemeprotein [cytosol] + Protein C-terminal S-farnesyl-L-cysteine methyl ester [cytosol] + S-geranylgeranyl protein [cytosol] + 4 Peptide [cytosol] + Protein C-terminal S-farnesyl-L-cysteine [cytosol] + Ferrocytochrome C [mitochondria] + Protein C-terminal S-geranylgeranyl-L-cysteine methyl ester [cytosol] + Iron-sulfur cluster protein [mitochondria] → Minor components of biomass [cytosol] + apo iron-sulfur cluster protein [mitochondria] + Apo cytochrome C [mitochondria] + Apohemeprotein [cytosol] + 6 Protein-cysteine [cytosol]. Assembly of minor components of biomass, no gene assigned.

Genes: pap-3, pap-2, pap-1, gld-2, gld-4, rpoa-1, rpoa-2, ama-1, rpb-2, rpc-1, rpc-2, rpom-1, pola-1, pole-1, pole-2, pold-1, K04C2.2, polg-1, polq-1, helq-1, rev-3, pole-4, polh-1, polk-1, pole-3, div-1, pold-2, pri-1, T24C4.5, pri-2, R04F11.3